Response to cold enabled by grik2 Drer
GO-CAM causal activity model. Organism: Danio rerio.

Activities:
1. activity of grik2 [mutant phenotype: PMID 36011351]
   is causally upstream of or within response to cold [mutant phenotype: PMID 36011351]
2. activity of grik2 [mutant phenotype: PMID 36011351]
   is causally upstream of or within detection of cold stimulus involved in thermoception [mutant phenotype: PMID 36011351]

Gene products: grik2